Quercetin 3'-O-methyltransferase (OMT1, UniProt Q9FK25)

Organism: Arabidopsis thaliana
EC: 2.1.1.42

Reactions catalysed
Quercetin + S-Adenosylmethionine => Isorhamnetin + S-Adenosylhomocysteine + Hydrogen Ion

Function
Quercetin 3'-O-methyltransferase, located in the cytosol, methylates the hydroxyl groups of multiple flavonoids. It converts quercetin into isorhamnetin.